MNXR175255: acylaminoacyl-peptidase

Reaction: N-Acetyl-Peptides (MNXM19649) + H2O (WATER) = Peptides (MNXM588971) + an N-acylated amino acid (MNXM63609)
Not balanced or not checked.
Compounds:
- N-Acetyl-Peptides (MNXM19649; seedM:cpd27576)
- H2O (WATER; mnx:WATER), H2O, charge 0, SMILES [H]O[H]
- Peptides (MNXM588971; seedM:cpd27839), *, charge 0, SMILES [*]
- an N-acylated amino acid (MNXM63609; metacycM:N-Acylated-Amino-Acids), C3H2NO3*2, charge -1, SMILES [*]C(=O)NC([*])C(=O)[O-]
EC numbers: 3.4.19.1 (acylaminoacyl-peptidase)

The same reaction in each source database:
- ModelSEED rxn19054 (acylaminoacyl-peptidase; ACYLAMINOACYL-PEPTIDASE-RXN.c; N-acylpeptide hydrolase; N-formylmethionine (fMet) aminopeptidase; acylamino-acid-releasing enzyme; alpha-N-acylpeptide hydrolase): H2O + N-Acetyl-Peptides = 2 H+ + N-Acylated-Amino-Acids + Peptides
